Automatic matches of the figure's words to Homo sapiens gene names (unchecked): ERVW-4, FEN1, LIG1, LRIG1

Caption: Nicks that do not get repaired by short patch BER may be channeled into one of two branches of the LP BER pathway. (i) The Polβ-dependent, Polδ/Polε-independent branch. Nick processing is carried out by Polβ, a poorly processive polymerase with weak strand-displacement activity. The resultant small flaps are processed by FEN1 to generate a ligatable 5’ end that still contains a few additional flap bases (shown in orange). (ii) The Polβ/Polδ/Polε-dependent branch. Since both Polδ and Polε are more processive than Polβ, more strand slippage and more extensive strand displacement may result. Repriming of DNA synthesis on the slipped-strand using Polβ would not remove looped out bases (shown in red) since Polβ lacks a suitable proofreading activity. Limited strand displacement by Polβ or more extensive strand displacement by Polδ/Polε, followed by FEN1 cleavage could also result a ligatable end that still contains some flap bases (shown in orange). In either case, repair synthesis initiated on the complementary strand would fix the supernumerary bases into the derivative allele thus generating either a small (i) or large (ii) expansion. MMR proteins may facilitate this process by stabilizing the hairpins. These proteins may also directly generate expansions by channelling the hairpins formed during BER into the MMR pathway.
Paper: Heterozygosity for a Hypomorphic Polβ Mutation Reduces the Expansion Frequency in a Mouse Model of the Fragile X-Related Disorders. Rachel Adihe Lokanga, et al. PLoS Genet. 2015 Apr;11(4):e1005181. PMC4401650, F7
Pathway figure: Heterozygosity for a Hypomorphic PolB Mutation Reduces the Expansion Frequency in a Mouse Model of the Fragile X-Related Disorders
